Gcnt2: innate immunity interactions
Curated in InnateDB. Organism: Mus musculus.

- Gcnt2 interacts with Tal1 (physical association; Gcnt2 dna). chromatin immunoprecipitation assay, hematopoietic progenitor cell, hematopoietic cell line, PMID 19346495